EC 3.1.1.53: sialate O-acetylesterase

Class: Hydrolases (EC 3.-.-.-) > Acting on ester bonds (EC 3.1.-.-) > Carboxylic ester hydrolases (EC 3.1.1.-)
Reaction catalysed:
- N-acetyl-9-O-acetylneuraminate + H2O = N-acetylneuraminate + acetate + H(+)
- N-acetyl-4-O-acetylneuraminate + H2O = N-acetylneuraminate + acetate + H(+)
Rhea reactions: N-acetyl-9-O-acetylneuraminate + H2O = N-acetylneuraminate + acetate + H(+) (RHEA:22600); N-acetyl-4-O-acetylneuraminate + H2O = N-acetylneuraminate + acetate + H(+) (RHEA:25564)
Comments:
- Acts on free and glycosidically-bound N-acetyl- or N-glycoloylneuraminic acid.
- Acts mainly on 4-O- and 9-O-acetyl groups.
- Also acts on some other O-acetyl esters, both cyclic and acyclic compounds, which are not sialic acids.

Swiss-Prot proteins (48 in 48 organisms):
- Bovine coronavirus (strain 98TXSF-110-ENT) (BCoV-ENT) (BCV): HE (P59711)
- Bovine coronavirus (strain 98TXSF-110-LUN) (BCoV-LUN) (BCV): HE (Q8V437)
- Bovine coronavirus (strain F15) (BCoV) (BCV): HE (P33468)
- Bovine coronavirus (strain G95) (BCoV) (BCV): HE (Q66165)
- Bovine coronavirus (strain L9) (BCoV) (BCV): HE (P59710)
- Bovine coronavirus (strain LSU-94LSS-051) (BCoV-LSU) (BCV): HE (Q9QAR6)
- Bovine coronavirus (strain LY-138) (BCoV) (BCV): HE (P31613)
- Bovine coronavirus (strain Mebus) (BCoV) (BCV): HE (P15776)
- Bovine coronavirus (strain OK-0514) (BCoV) (BCV): HE (Q9QAQ9)
- Bovine coronavirus (strain Ontario) (BCoV) (BCV): HE (Q9DR81)
- Bovine coronavirus (strain Quebec) (BCoV) (BCV): HE (P59709)
- Breda virus 1 (BRV-1): HE (P0C0V9)
- Breda virus 2 (BRV-2): HE (P0C0W0)
- Homo sapiens (Human): SIAE (Q9HAT2)
- Human coronavirus HKU1 (isolate N1) (HCoV-HKU1): HE (Q5MQD1)
- Human coronavirus HKU1 (isolate N2) (HCoV-HKU1): HE (Q14EB1)
- Human coronavirus HKU1 (isolate N5) (HCoV-HKU1): HE (Q0ZME8)
- Human coronavirus OC43 (HCoV-OC43): HE (P30215)
- Human torovirus (HuTV): HE (Q9Q9G3)
- Infectious salmon anemia virus (isolate Atlantic salmon/Norway/810/9/99) (ISAV): Segment-6 (Q8V3U0)
- Influenza C virus (strain C/Ann Arbor/1/1950): HE (P68762)
- Influenza C virus (strain C/California/1978): HE (P03465)
- Influenza C virus (strain C/England/892/1983): HE (P07973)
- Influenza C virus (strain C/Great lakes/1167/1954): HE (P07971)
- Influenza C virus (strain C/Hyogo/1/1983): HE (P17003)
- Influenza C virus (strain C/Johannesburg/1/1966): HE (P07975)
- Influenza C virus (strain C/Kyoto/41/1982): HE (P17004)
- Influenza C virus (strain C/Mississippi/1980): HE (P07970)
- Influenza C virus (strain C/Nara/1982): HE (P17005)
- Influenza C virus (strain C/Nara/2/1985): HE (Q67387)
- Influenza C virus (strain C/Pig/Beijing/10/1981): HE (P07968)
- Influenza C virus (strain C/Pig/Beijing/115/1981): HE (P07967)
- Influenza C virus (strain C/Pig/Beijing/439/1982): HE (P07966)
- Influenza C virus (strain C/Taylor/1233/1947): HE (P07974)
- Influenza C virus (strain C/Yamagata/10/1981): HE (P68761)
- Influenza C virus (strain C/Yamagata/4/1988): HE (P87691)
- Murine coronavirus (strain A59) (MHV-A59) (Murine hepatitis virus): HE (P31615)
- Murine coronavirus (strain DVIM) (MHV-DVIM) (Murine hepatitis virus): HE (O92367)
- Murine coronavirus (strain JHM) (MHV-JHM) (Murine hepatitis virus): HE (Q83356)
- Murine coronavirus (strain S) (MHV-S) (Murine hepatitis virus): HE (P31614)
- Mus musculus (Mouse): Siae (P70665)
- Pongo abelii (Sumatran orangutan) (Pongo pygmaeus abelii): SIAE (Q5RFU0)
- Porcine hemagglutinating encephalomyelitis virus (strain 67N) (HEV-67N): HE (Q8BB26)
- Porcine hemagglutinating encephalomyelitis virus (strain IAF-404) (HEV): HE (Q8JSP9)
- Porcine torovirus (strain P10) (PoTV): HE (Q70KP1)
- Puffinosis coronavirus (PV) (Puffinosis virus): HE (O91262)
- Rat coronavirus (strain 681) (RCV-SDAV) (Sialodacryoadenitis virus SDAV-681): HE (Q9IKD2)
- Rattus norvegicus (Rat): Siae (P82450)
